# MRS2
Organism: Homo sapiens

Complexes listed under this subunit:
1. MRS2 x5 [PDB; PDB:8ip5, PDB:8tul, PDB:8ip6, PDB:8tup, PDB:8ip4, PDB:8ip3]